One subsystem of Sco-GEM, a genome-scale metabolic model of Streptomyces coelicolor A3(2): 3 reactions and 5 genes.
The model file names no subsystems; reactions are grouped by the subsystem or pathway that their identifiers have in BiGG, VMH, KEGG or MetaCyc, so a group may be only a fragment of its pathway.

- L-4-Hydroxyglutamate semialdehyde + H2O + NAD+ => L-erythro-4-Hydroxyglutamate + 2 H+ + NADH in the cytoplasm. L-4-hydroxyglutamate semialdehyde dehydrogenase (EC 1.2.1.88), encoded by SCO5520 or G_SCO3835 [SCO3835].
- 2 Glyoxylate + H+ <=> 2-Hydroxy-3-oxopropanoate + CO2 in the cytoplasm. glyoxalate carboligase (EC 4.1.1.47), encoded by SC2G5.22 [SCO6201].
- ATP + (R)-Glycerate => 3-Phospho-D-glycerate + ADP + H+ in the cytoplasm. glycerate kinase (EC 2.7.1.31), encoded by SC6G10.18 [SCO2145] or SC9C7.02 [SCO6466].

Genes: SCO5520, G_SCO3835, SC2G5.22, SC6G10.18, SC9C7.02

Subsystem: Glyoxylate Metabolism